Organism: Homo sapiens
Source: CollecTRI
Content: signed transcription factor to target gene interactions collected from curated and text-mined resources

Repressed targets (3):
- HOXA7 (homeobox A7): TRRUST (sign from the factor's usual mode); PMID 22085718
- ZEB1 (zinc finger E-box binding homeobox 1): TRRUST; PMID 23474752
- ZEB2 (zinc finger E-box binding homeobox 2): TRRUST; PMID 23474752

Transcription factor: PCGF2 (polycomb group ring finger 2)
